Organism: Homo sapiens

Regulation collected from pathway and interaction resources:
1. ATM (Serine-protein kinase ATM) acts on [this gene product] [SPIKE; PMID 17525332]

Intercellular roles and location: intracellular

Target: RHNO1
Identifier: Q9BSD3
Protein name: RAD9, HUS1, RAD1-interacting nuclear orphan protein 1